A compound

[Properties]
  Formula: C2H5NO
  Exact mass: 59.0371
  Mol weight: 59.07

The compound described above: NMF
KEGG compound C11489
Also called: N-Methylformamide

[Cross-references]
  CAS: 123-39-7
  PubChem: 13659
  ChEBI: 7438
  NIKKAJI: J2.498H
